MNXR132802: (S)-mandelate dehydrogenase

Reaction: FMNH2 (MNXM1107623) + 3-indoleglyoxylic acid (MNXM11880) + H(+) (MNXM1) = FMN (MNXM1364147) + Indoleglycolate (MNXM1364440)
Mass and charge balanced.
Compounds:
- FMNH2 (MNXM1107623; chebi:57618), C17H21N4O9P, charge -2, SMILES CC1=C(C)C=C2C(=C1)NC1=C(NC(=O)NC1=O)N2C[C@H](O)[C@H](O)[C@H](O)COP(=O)([O-])[O-]
- 3-indoleglyoxylic acid (MNXM11880; chebi:233874), C10H7NO3, charge 0, SMILES O=C(O)C(=O)C1=CNC2=C1C=CC=C2
- H(+) (MNXM1; mnx:PROTON), H, charge 1, SMILES [H+]
- FMN (MNXM1364147; chebi:17621), C17H21N4O9P, charge 0, SMILES CC1=C(C)C=C2C(=C1)N=C1C(=O)NC(=O)N=C1N2C[C@H](O)[C@H](O)[C@H](O)COP(=O)(O)O
- Indoleglycolate (MNXM1364440; sabiorkM:20026), C10H8NO3, charge -1, SMILES O=C([O-])C(O)C1=CNC2=CC=CC=C21
EC numbers: 1.1.99.31 ((S)-mandelate dehydrogenase)

The same reaction in each source database:
- SABIO-RK 6590: Riboflavin-5-phosphate + Indoleglycolate = Reduced FMN + Indoleglyoxylate
